Left side:
- 6-hydroxymyosmine: CHEBI:189660; formula C9H10N2O, charge 0; SMILES Oc1ccc(C2=NCCC2)cn1
- H2O [water]: CHEBI:15377; formula H2O, charge 0; SMILES O
- H(+) [hydron]: CHEBI:15378; formula H, charge 1; SMILES [H+]
Right side:
- 6-hydroxypseudooxynornicotine [6-hydroxy-pseudooxy-nornicotinium]: CHEBI:189663; formula C9H13N2O2, charge 1; SMILES [NH3+]CCCC(=O)c1ccc(O)nc1
Reaction SMILES (left to right): OC1=NC=C(C2=NCCC2)C=C1.[H]O[H].[H+]>>[NH3+]CCCC(=O)C1=CN=C(O)C=C1
Status: approved, chemically balanced.

Literature: PMID:26744768, PMID:27568381

These participants make up RHEA:86631: 6-hydroxymyosmine + H2O + H(+) = 6-hydroxypseudooxynornicotine
Comment: This reaction can occur spontaneously. RHEA:86631 part of RHEA:86623
